Carnitine shuttle (peroxisomal) in Homo sapiens
Subsystem of Human-GEM, a genome-scale metabolic model of Homo sapiens. It holds 8 reactions and 6 genes.

reaction | equation | compartment | EC | gene rule | PMID
MAR03027: transport of L-carnitine (cytosol to peroxisome) and malonyl-carnitine (peroxisome to cytosol) | L-carnitine [cytosol] + malonyl-carnitine [peroxisome] ⇌ L-carnitine [peroxisome] + malonyl-carnitine [cytosol] | several | - | - | 14598172, 18406340, 6361812, 8132483, 1735445, 1988962, 2351134, 2355017, 7892212
MAR03028: palmitoyl-CoA:L-carnitine O-palmitoyltransferase | CoA + malonyl-carnitine ⇌ L-carnitine + malonyl-CoA | peroxisome | 2.3.1.21 | CPT1A or CPT1C or CPT1B | 1735445, 1988962, 2355017, 6361812, 7892212
MAR03029: transport of O-acetylcarnitine (peroxisome to cytosol) and L-carnitine (cytosol to peroxisome) | L-carnitine [cytosol] + O-acetylcarnitine [peroxisome] ⇌ L-carnitine [peroxisome] + O-acetylcarnitine [cytosol] | several | - | CRAT | 14598172, 1735445, 18406340, 1988962, 2351134, 2355017, 6361812, 7892212, 8132483
MAR03030: Acetyl-CoA:carnitine O-acetyltransferase | CoA + O-acetylcarnitine ⇌ acetyl-CoA + L-carnitine | peroxisome | 2.3.1.7 | CRAT | 2351134, 12562770, 14598172, 6361812, 8132483
MAR03033: transport of L-carnitine (cytosol to peroxisome) and L-octanoylcarnitine (peroxisome to cytosol) | L-carnitine [cytosol] + L-octanoylcarnitine [peroxisome] ⇌ L-carnitine [peroxisome] + L-octanoylcarnitine [cytosol] | several | - | SLC25A20 | 14598172, 18406340, 6361812, 8132483, 1735445, 1988962, 2351134, 2355017, 7892212
MAR03034: Octanoyl-CoA:L-carnitine O-octanoyltransferase | CoA + L-octanoylcarnitine ⇌ L-carnitine + octanoyl-CoA | peroxisome | 2.3.1.137 | CROT | 1735445, 1988962, 2355017, 6361812, 7892212
MAR03035: transport of L-carnitine (cytosol to peroxisome) and O-propanoylcarnitine (peroxisome to cytosol) | L-carnitine [cytosol] + O-propanoylcarnitine [peroxisome] ⇌ L-carnitine [peroxisome] + O-propanoylcarnitine [cytosol] | several | - | SLC25A20 | -
MAR03037: carnitine O-acetyltransferase (O-propanoylcarnitine) | CoA + O-propanoylcarnitine ⇌ L-carnitine + propanoyl-CoA | peroxisome | 2.3.1.137 | CRAT | 2351134, 12562770

Genes: CPT1A, CPT1C, CPT1B, CRAT, SLC25A20, CROT